Curated chemical-gene interactions, Comparative Toxicogenomics Database
Organism: organism not stated

The compound binds to:
- NR1I2 (PMID 16008107)

Interactions in context:
- the compound inhibits the reaction [APP protein modified form promotes the reaction [IFNG protein promotes the reaction [Lipopolysaccharides results in increased expression of SOD2 protein]]] (PMID 15223066)
- the compound inhibits the reaction [APP protein modified form promotes the reaction [[IL1B protein co-treated with TNF protein] results in increased chemical synthesis of Nitric Oxide]] (PMID 15223066)
- the compound inhibits the reaction [APP protein modified form promotes the reaction [[IL1B protein co-treated with TNF protein] results in increased expression of NOS2 protein]] (PMID 15223066)
- the compound inhibits the reaction [APP protein modified form promotes the reaction [[Lipopolysaccharides co-treated with IFNG protein] results in decreased abundance of Sphingomyelins]] (PMID 15223066)
- the compound inhibits the reaction [APP protein modified form promotes the reaction [[Lipopolysaccharides co-treated with IFNG protein] results in increased abundance of Ceramides]] (PMID 15223066)
- the compound inhibits the reaction [APP protein modified form promotes the reaction [[Lipopolysaccharides co-treated with IFNG protein] results in increased chemical synthesis of Reactive Oxygen Species]] (PMID 15223066)
- the compound inhibits the reaction [APP protein modified form results in increased chemical synthesis of Nitric Oxide] (PMID 15223066)
- the compound inhibits the reaction [APP protein modified form results in increased expression of NOS2 protein] (PMID 15223066)
- [Ascorbic Acid co-treated with the compound] results in decreased expression of IL6 (PMID 22207723)
- the compound inhibits the reaction [Oleic Acid inhibits the reaction [INS protein results in increased uptake of Glucose]] (PMID 23348005)
- the compound inhibits the reaction [Oleic Acid results in decreased susceptibility to INS protein] (PMID 23348005)
- TTPA protein binds to the compound (PMID 20826775)

Effects on cell and tissue processes:
- the compound inhibits the reaction [Haloperidol results in increased apoptotic DNA fragmentation] (PMID 8742488)
- the compound inhibits the reaction [Haloperidol results in increased cell death] (PMID 8742488)
- the compound inhibits the reaction [2,2'-azobis(2-amidinopropane) results in increased lipid catabolic process] (PMID 9568736)
- the compound inhibits the reaction [2,2'-azobis(2-amidinopropane) results in increased lipoprotein oxidation] (PMID 9568736)
- the compound inhibits the reaction [APP protein results in increased membrane lipid catabolic process], in Brain (PMID 12887649)
- the compound inhibits the reaction [[Ascorbic Acid co-treated with Ferrous Compounds] results in increased membrane lipid catabolic process] (PMID 8829564)
- the compound inhibits the reaction [Hemin results in increased membrane lipid catabolic process], in Erythrocytes, Cell Membrane (PMID 9269580)
- the compound inhibits the reaction [Hydroxyl Radical results in increased membrane lipid catabolic process] (PMID 8829564)
- the compound results in decreased membrane lipid catabolic process, in Sebaceous Glands (PMID 6455256)
- the compound results in decreased membrane lipid catabolic process (PMID 9929407)
- the compound results in decreased membrane lipid catabolic process, in Neutrophils (PMID 10355848)
- the compound results in increased positive regulation of wound healing, in Tissues (PMID 11214479)
- [Asbestos, Crocidolite results in increased reactive oxygen species biosynthetic process] which results in decreased abundance of the compound (PMID 16356492)
- the compound affects the reaction [Ethanol results in increased response to oxidative stress] (PMID 10787391)
- the compound inhibits the reaction [APP protein results in increased response to oxidative stress], in Brain (PMID 12887649)

Compound: Vitamin E (MeSH D014810)
